ACF2 (SGD:S000004134)
GO-CAM causal activity model. Organism: Saccharomyces cerevisiae S288C.

Annotated activities:
- ACF2 has glucan endo-1,3-beta-D-glucosidase activity [PMID 12455695]
- ACF2 acts in actin cytoskeleton organization [PMID 9214384]
Other statements:
- ACF2 has no recorded location [GO_REF:0000015]